# Outer capsid protein VP4 (UniProt P30214, HMDBP14284); also called Hemagglutinin

Organism: Human rotavirus (serotype 2 / strain RV-5)
Specific function: Spike-forming protein that mediates virion attachment to the host epithelial cell receptors and plays a major role in cell penetration, determination of host range restriction and virulence. Rotavirus attachment and entry into the host cell probably involves multiple sequential contacts between the outer capsid proteins VP4 and VP7, and the cell receptors. It is subsequently lost, together with VP7, following virus entry into the host cell. Following entry into the host cell, low intracellular or intravesicular Ca(2+) concentration probably causes the calcium-stabilized VP7 trimers to dissociate from the virion. This step is probably necessary for the membrane-disrupting entry step and the release of VP4, which is locked onto the virion by VP7. During the virus exit from the host cell, VP4 seems to be required to target the newly formed virions to the host cell lipid rafts.Forms the spike 'foot' and 'body' and acts as a membrane permeabilization protein that mediates release of viral particles from endosomal compartments into the cytoplasm. During entry, the part of VP5* that protrudes from the virus folds back on itself and reorganizes from a local dimer to a trimer. This reorganization may be linked to membrane penetration by exposing VP5* hydrophobic region. In integrin-dependent strains, VP5* targets the integrin heterodimer ITGA2/ITGB1 for cell attachment.Forms the head of the spikes and mediates the recognition of specific host cell surface glycans. It is the viral hemagglutinin and an important target of neutralizing antibodies. In sialic acid-dependent strains, VP8* binds to host cell sialic acid, most probably a ganglioside, providing the initial contact. In some other strains, VP8* mediates the attachment to histo-blood group antigens (HBGAs) for viral entry.
Domains: Rota_VP4_MID (PF17477), VP4_helical (PF17478)

## Gene Ontology
Biological process: viral entry via permeabilization of inner membrane; permeabilization of host organelle membrane involved in viral entry into host cell; virion attachment to host cell
Cellular component: host cytoskeleton; host cell rough endoplasmic reticulum; host cell endoplasmic reticulum-Golgi intermediate compartment; viral outer capsid; host cell plasma membrane; membrane

## References
PMID 3028337